C1a-C1a:C1z+*-*+C2c:*-*; C1a-C1a:C1z+*-*+C2c:*-*; C1a-C1a:C1z+*-*+C2c:*-*; C1c-C2c:*-*:C1a+C1b+C1y-C1a+C1b+C2b; C1y-C2b:C1z-*:C1c+C1x-C2c+C1b; C1y-C2c:C1z+*-*+C1a:C1x+C1z-C1b+C2b; C1y-C2c:C1z+*-*+C1a:C1x+C2y-C1b+C2b; C1z-C1z:C2y+*-*+O2x:C1a+C1a+C1y-C1a+C1a+C1y; C1z-C2b:C1a+C1y-*+*:C1x+C1y-C1b+C2c; C1z-C2b:C1a+C1y-*+*:C1x+C1z-C1b+C2c; C1z-C2c:C1a+C1y+*-*+*+C1a:C1x+C1z-C1b+C2b; C2x-C1b:*-*:C1x+C2y-C1b+C2b; C2y-C2b:C1z-*:C1y+C2x-C2c+C1b; O1a-O2x:*-C1z:C1y-C1y
KEGG reaction class RC02603 (atom-type changes at the reaction centre, the different atoms and the matched atoms)

[Substrate-product pairs]
* (S)-2,3-Epoxysqualene / Cucurbitadienol

[Reactions]
* (S)-2,3-Epoxysqualene <=> Cucurbitadienol (R09688)
